Glycolysis in Bacillus cereus (strain B4264)

Class: Carbohydrate degradation

Sub-pathway: D-glyceraldehyde 3-phosphate and glycerone phosphate from D-glucose
Step 2 of 4: Glucose-6-phosphate isomerase, gene pgi (BCB4264_A5030), UniProt B7HBD4, EC 5.3.1.9
  alpha-D-glucose 6-phosphate = beta-D-fructose 6-phosphate [RHEA:11816]
  Location: Cytoplasm
  Function: Catalyzes the reversible isomerization of glucose-6-phosphate to fructose-6-phosphate.
  Evidence for the pathway: by sequence model
Step 3 of 4: ATP-dependent 6-phosphofructokinase, gene pfkA (BCB4264_A4709), UniProt B7HFB3, EC 2.7.1.11
  beta-D-fructose 6-phosphate + ATP = beta-D-fructose 1,6-bisphosphate + ADP + H(+) [RHEA:16109]
  Cofactors: Mg(2+)
  Regulation: Allosterically activated by ADP and other diphosphonucleosides, and allosterically inhibited by phosphoenolpyruvate.
  Location: Cytoplasm
  Function: Catalyzes the phosphorylation of D-fructose 6-phosphate to fructose 1,6-bisphosphate by ATP, the first committing step of glycolysis.
  Evidence for the pathway: by sequence model

Sub-pathway: D-glyceraldehyde 3-phosphate from glycerone phosphate
Step 1 of 1: Triosephosphate isomerase, gene tpiA (BCB4264_A5251), UniProt B7HED4, EC 5.3.1.1
  D-glyceraldehyde 3-phosphate = dihydroxyacetone phosphate [RHEA:18585]
  Location: Cytoplasm
  Function: Involved in the gluconeogenesis. Catalyzes stereospecifically the conversion of dihydroxyacetone phosphate (DHAP) to D-glyceraldehyde-3-phosphate (G3P).
  Evidence for the pathway: by sequence model

Sub-pathway: pyruvate from D-glyceraldehyde 3-phosphate
Step 2 of 5: Phosphoglycerate kinase, gene pgk (BCB4264_A5252), UniProt B7HED5, EC 2.7.2.3
  (2R)-3-phosphoglycerate + ATP = (2R)-3-phospho-glyceroyl phosphate + ADP [RHEA:14801]
  Location: Cytoplasm
  Evidence for the pathway: by sequence model
Step 3 of 5: 2,3-bisphosphoglycerate-dependent phosphoglycerate mutase, gene gpmA (BCB4264_A2442), UniProt B7H7P4, EC 5.4.2.11
  (2R)-2-phosphoglycerate = (2R)-3-phosphoglycerate [RHEA:15901]
  Function: Catalyzes the interconversion of 2-phosphoglycerate and 3-phosphoglycerate.
  Evidence for the pathway: by sequence model
Step 4 of 5: Enolase, gene eno (BCB4264_A5249), UniProt B7HED2, EC 4.2.1.11
  (2R)-2-phosphoglycerate = phosphoenolpyruvate + H2O [RHEA:10164]
  Cofactors: Mg(2+)
  Location: Cytoplasm. Secreted. Cell surface
  Function: Catalyzes the reversible conversion of 2-phosphoglycerate (2-PG) into phosphoenolpyruvate (PEP). It is essential for the degradation of carbohydrates via glycolysis.
  Evidence for the pathway: by sequence model
